MNXR168220: L-2-hydroxycarboxylate dehydrogenase [NAD(P)(+)]

Reaction: NADP(+) (MNXM5) + a (2S)-2-hydroxycarboxylate (MNXM732790) = a 2-oxocarboxylate (MNXM730322) + NADPH (MNXM738702)
Not balanced or not checked.
Compounds:
- NADP(+) (MNXM5; chebi:58349), C21H25N7O17P3, charge -3, SMILES NC(=O)C1=CC=C[N+]([C@@H]2O[C@H](COP(=O)([O-])OP(=O)([O-])OC[C@H]3O[C@@H](N4C=NC5=C4N=CN=C5N)[C@H](OP(=O)([O-])[O-])[C@@H]3O)[C@@H](O)[C@H]2O)=C1
- a (2S)-2-hydroxycarboxylate (MNXM732790; chebi:58123), C2H2O3*, charge -1, SMILES [*][C@H](O)C(=O)[O-]
- a 2-oxocarboxylate (MNXM730322; chebi:35179), C2O3*, charge -1, SMILES [*]C(=O)C(=O)[O-]
- NADPH (MNXM738702; chebi:57783), C21H26N7O17P3, charge -4, SMILES NC(=O)C1=CN([C@@H]2O[C@H](COP(=O)([O-])OP(=O)([O-])OC[C@H]3O[C@@H](N4C=NC5=C4N=CN=C5N)[C@H](OP(=O)([O-])[O-])[C@@H]3O)[C@@H](O)[C@H]2O)C=CC1
EC numbers: 1.1.1.375 (L-2-hydroxycarboxylate dehydrogenase [NAD(P)(+)])

The same reaction in each source database:
- Rhea 42768: a (2S)-2-hydroxycarboxylate + NADP(+) = a 2-oxocarboxylate + NADPH + H(+)
